Possible Homo sapiens genes, matched automatically to the figure's text: IL1B, TLR9, MYD88, IFNAR1, IFNAR2

Caption: Model of regulation of inflammasome activation by type I IFNs in Ehrlichia infection. During Ehrlichia infection, type I IFNs are thought to regulate inflammasome activation under a non-canonical fashion. Initially, Ehrlichia invade the target cell and induce TLR9/MyD88 signaling to upregulate NRLP3 complexes, pro-IL1β and pro-IL-18 via NF-κB. Type I IFNs from autocrine or paracrine sources would signal through IFNAR to upregulate GBPs and caspase-11. GBPs would disrupt vesicles containing Ehrlichia allowing the escape of ehrlichial PAMPs to the cytosol. Ehrlichial PAMPs would bind caspase-11 and subsequently induce inflammasome activation followed by secretion of mature IL-1β and IL-18 (as in the canonical pathway) and cleavage of gasdermin D resulting in pyroptosis. Direct arrow: positive regulation; blocking arrow: negative regulation; question mark (?) means hypothetical, and not experimentally proven.
Paper: Emerging Roles of Autophagy and Inflammasome in Ehrlichiosis. Tyler R. Tominello, et al. Front Immunol. 2019;10:1011. PMC6517498, Figure 3
Pathway figure: Model of regulation of inflammasome activation by type I IFNs in Ehrlichia infection
